MNXR113457: (11R)-dihydroartemisinic-aldehyde:NADP+ Delta11(13)-oxidoreductase

Reaction: H(+) + NADPH + (+)-artemisinic aldehyde = NADP(+) + (11R)-dihydroartemisinic aldehyde
Mass and charge balanced.
Compounds:
- H(+) (MNXM1; mnx:PROTON), H, charge 1, SMILES [H+]
- NADPH (MNXM738702; chebi:57783), C21H26N7O17P3, charge -4, SMILES NC(=O)C1=CN([C@@H]2O[C@H](COP(=O)([O-])OP(=O)([O-])OC[C@H]3O[C@@H](N4C=NC5=C4N=CN=C5N)[C@H](OP(=O)([O-])[O-])[C@@H]3O)[C@@H](O)[C@H]2O)C=CC1
- (+)-artemisinic aldehyde (MNXM8320; chebi:64688), C15H22O, charge 0, SMILES C=C(C=O)[C@@H]1CC[C@@H](C)[C@@H]2CCC(C)=C[C@@H]21
- NADP(+) (MNXM5; chebi:58349), C21H25N7O17P3, charge -3, SMILES NC(=O)C1=CC=C[N+]([C@@H]2O[C@H](COP(=O)([O-])OP(=O)([O-])OC[C@H]3O[C@@H](N4C=NC5=C4N=CN=C5N)[C@H](OP(=O)([O-])[O-])[C@@H]3O)[C@@H](O)[C@H]2O)=C1
- (11R)-dihydroartemisinic aldehyde (MNXM9378; chebi:64691), C15H24O, charge 0, SMILES CC1=C[C@H]2[C@@H](CC1)[C@H](C)CC[C@H]2[C@@H](C)C=O
EC numbers: 1.3.1.-; 1.3.1.92 (artemisinic aldehyde Delta(11(13)) reductase)

The same reaction in each source database:
- KEGG R10075 ((11R)-dihydroartemisinic-aldehyde:NADP+ Delta11(13)-oxidoreductase): (11R)-Dihydroartemisinic aldehyde + NADP+ <=> Artemisinic aldehyde + NADPH + H+
- MetaCyc RXN-8053: (11R)-dihydroartemisinic aldehyde + NADP+ <= artemisinic aldehyde + NADPH + H+
- Rhea 32883: (11R)-dihydroartemisinic aldehyde + NADP(+) = (+)-artemisinic aldehyde + NADPH + H(+)
- ModelSEED rxn24583 (artemisinic aldehyde delta11(13) reductase; (11R)-dihydroartemisinic-aldehyde:NADP+ Delta11(13)-oxidoreductase; RXN-8053.c): NADP + (11R)-dihydroartemisinic aldehyde = NADPH + H+ + artemisinic aldehyde
